ISM1 (SGD:S000005961)
Organism: Saccharomyces cerevisiae S288C
Type: Gene Ontology causal activity model

Annotated activities:
- ISM1 has isoleucine-tRNA ligase activity [sequence alignment: PMID 7607232]
- ISM1 acts in mitochondrial translation [mutant phenotype: PMID 7607232]
- ISM1 has zinc ion binding [automatically integrated combinatorial: PMID 30358795]
Other statements:
- ISM1 (located in mitochondrion) [high throughput direct assay: PMID 14576278]
- ISM1 (located in mitochondrion) [high throughput direct assay: PMID 16823961]
- ISM1 (located in mitochondrion) [high throughput direct assay: PMID 24769239]
- ISM1 (located in mitochondrion) [mutant phenotype: PMID 7607232]